Reactions and enzymes of one metabolic pathway
- crocetin glucosyltransferase (EC 2.4.1.271): UDP-alpha-D-glucose + crocetin = UDP + beta-D-glucosyl crocetin
   note: natural substrates
   ids: MetaCyc RXN-8471; BRENDA BR49756
- crocetin glucosyltransferase (EC 2.4.1.271): UDP-alpha-D-glucose + beta-D-glucosyl crocetin = UDP + bis(beta-D-glucosyl) crocetin
   note: natural substrates
   ids: MetaCyc RXN-8473; BRENDA BR49757
- crocetin glucosyltransferase (EC 2.4.1.271): UDP-alpha-D-glucose + beta-D-gentiobiosyl crocetin = UDP + beta-D-gentiobiosyl beta-D-glucosyl crocetin
   note: natural substrates
   ids: MetaCyc RXN-8475; BRENDA BR49758
- beta-D-glucosyl crocetin beta-1,6-glucosyltransferase (EC 2.4.1.330): UDP-alpha-D-glucose + beta-D-glucosyl crocetin = UDP + beta-D-gentiobiosyl crocetin
   note: natural substrates
   ids: MetaCyc RXN-8472; BRENDA BR51083
- beta-D-glucosyl crocetin beta-1,6-glucosyltransferase (EC 2.4.1.330): UDP-alpha-D-glucose + bis(beta-D-glucosyl) crocetin = UDP + beta-D-gentiobiosyl beta-D-glucosyl crocetin
   note: natural substrates
   ids: MetaCyc RXN-8474; BRENDA BR51084
- beta-D-glucosyl crocetin beta-1,6-glucosyltransferase (EC 2.4.1.330): UDP-alpha-D-glucose + beta-D-gentiobiosyl beta-D-glucosyl crocetin = UDP + crocin
   note: natural substrates
   ids: MetaCyc RXN-8476; BRENDA BR51085
Gene names in square brackets are Swiss-Prot proteins with that EC number.

Pathway: crocetin esters biosynthesis (MetaCyc pathway; reactions matched in BKMS-react)